Organism: Enterobacter sp. (strain 638)

Sub-pathway: ADP-L-glycero-beta-D-manno-heptose from D-glycero-beta-D-manno-heptose 7-phosphate
Step 1 of 4: Bifunctional protein HldE, gene hldE (Ent638_3455), UniProt A4WEI4, EC 2.7.1.167, 2.7.7.70
  D-glycero-beta-D-manno-heptose 7-phosphate + ATP = D-glycero-beta-D-manno-heptose 1,7-bisphosphate + ADP + H(+) [RHEA:27473]
  D-glycero-beta-D-manno-heptose 1-phosphate + ATP + H(+) = ADP-D-glycero-beta-D-manno-heptose + diphosphate [RHEA:27465]
  Evidence for the pathway: by sequence model
Step 3 of 4: Bifunctional protein HldE, gene hldE (Ent638_3455), UniProt A4WEI4, EC 2.7.1.167, 2.7.7.70
  D-glycero-beta-D-manno-heptose 7-phosphate + ATP = D-glycero-beta-D-manno-heptose 1,7-bisphosphate + ADP + H(+) [RHEA:27473]
  D-glycero-beta-D-manno-heptose 1-phosphate + ATP + H(+) = ADP-D-glycero-beta-D-manno-heptose + diphosphate [RHEA:27465]
  Function: Catalyzes the phosphorylation of D-glycero-D-manno-heptose 7-phosphate at the C-1 position to selectively form D-glycero-beta-D-manno-heptose-1,7-bisphosphate.
  Function: Catalyzes the ADP transfer from ATP to D-glycero-beta-D-manno-heptose 1-phosphate, yielding ADP-D-glycero-beta-D-manno-heptose.
  Evidence for the pathway: by sequence model
Step 4 of 4: ADP-L-glycero-D-manno-heptose-6-epimerase, gene hldD (Ent638_0117), UniProt A4W527, EC 5.1.3.20
  ADP-D-glycero-beta-D-manno-heptose = ADP-L-glycero-beta-D-manno-heptose [RHEA:17577]
  Cofactors: NADP(+)
  Evidence for the pathway: by sequence model

Pathway: ADP-L-glycero-beta-D-manno-heptose biosynthesis (nucleotide-sugar biosynthesis) in Enterobacter sp. (strain 638).
